Organism: Yersinia pestis

Sub-pathway: XMP from xanthine
Step 1 of 1: Xanthine-guanine phosphoribosyltransferase, gene gpt (YPO3225), UniProt Q8ZC05, EC 2.4.2.-, 2.4.2.22
  guanine + 5-phospho-alpha-D-ribose 1-diphosphate => GMP + diphosphate [RHEA:25424]
  xanthine + 5-phospho-alpha-D-ribose 1-diphosphate => XMP + diphosphate [RHEA:10800]
  hypoxanthine + 5-phospho-alpha-D-ribose 1-diphosphate => IMP + diphosphate [RHEA:17973]
  Cofactors: Mg(2+)
  Location: Cell inner membrane; Peripheral membrane protein
  Evidence for the pathway: by sequence model

Pathway: XMP biosynthesis via salvage pathway (purine metabolism) in Yersinia pestis.
